Drug: Taspoglutide (USAN/INN)
KEGG drug D09723

Properties
* Formula: C152H232N40O45
* Exact mass: 3337.7095
* Mol weight: 3339.71
* Type: Peptide Modified peptide
* Sequence: His Aib Glu Gly Thr Phe Thr Ser Asp Val Ser Ser Tyr Leu Glu Gly Gln Ala Ala Lys Glu Phe Ile Ala Trp Leu Val Lys Aib Arg-NH2 (-CH3 combined: 2; 29)

Efficacy
* Antidiabetic, Glucagon-like peptide 1 (GLP-1) receptor agonist

Targets
* GLP1R

Pathways of the targets
* Neuroactive ligand-receptor interaction (hsa04080)
* Insulin secretion (hsa04911)

Interactions
* Drug interaction

Class
* Antidiabetic agent
* DG02044  Hypoglycemic agent
* DG01493  GLP-1 receptor agonist

Classification
* Drug groups > Antidiabetic agent > DG02044  Hypoglycemic agent > DG01493  GLP-1 receptor agonist
* Target-based classification of drugs > G Protein-coupled receptors > Secretin receptor family > Glucagon > GLP1R

Comment
* Glucagon-like peptide 1 (GLP-1) analog
* Treatment of type 2 diabetes

Cross-references
* CAS: 275371-94-3
* PubChem: 124490463
